Pathway figure: Dynamics of Brassinosteroid Response Modulated by Negative Regulator LIC in Rice
Paper: Dynamics of Brassinosteroid Response Modulated by Negative Regulator LIC in Rice. Cui Zhang, et al. PLoS Genet. 2012 Apr;8(4):e1002686. PMC3343102, F9
Possible Homo sapiens genes, matched automatically to the figure's text: BAK1, BIN2

Caption: BZR1 is a positive transcription factor and represents an activation pathway, whereas LIC functions antagonistically as a negative transcription factor and mediates a “brake” pathway in BR signaling. Both BZR1 and LIC are phosphorylated by BIN2/GSK1 and transported to the cytoplasm in the absence of BR (green represents positive members and the activation pathway, and red represents negative members and repression pathway in BR signaling).
